Gp (cpd03701) in ModelSEED biochemistry

formula C10H12N5O8P, charge -2, mass 362.0; SMILES Nc1nc2c(ncn2[C@@H]2O[C@H](CO)[C@@H](OP(=O)([O-])[O-])[C@H]2O)c(=O)[nH]1; InChIKey ZDPUTNZENXVHJC-UUOKFMHZSA-L

Synonyms: 3'-GMP; 3'-Guanylic acid; 3'-O-phosphonatoguanosine; 3'-guanylic acid; Guanosine 3'-phosphate; Guo-3'-P; guanosine 3'-diphosphate; guanosine 3'-monophosphate

KEGG C06193; MetaCyc CPD-3708; ChEBI 60732; BiGG 3gmp

Formed in:
- H2O + 2',3'-Cyclic GMP => H+ + Gp (rxn03483, EC 3.1.4.16)
- H+ [outside] + Gp [outside] <=> H+ [inside] + Gp [inside] (rxn05478)
- Gp [inside] <=> Gp [outside] (rxn07975)
Consumed in:
- H2O + Gp <=> Phosphate + Guanosine (rxn01549, EC 3.1.3.6)